Organism: Oryza sativa

Steps (the source gives no order; links and order are inferred where one step's product is used by another):

Step 1: Arsenate import by PT8
Reaction: arsenate [extracellular region] => arsenate [cytosol]
Enzyme or catalyst: PT8 (PHT1-8) [plasma membrane], arsenate ion transmembrane transporter activity
Where:
  arsenate = arsenic acid
Leads to: step 4

Step 2: Arsenate import by PT1
Reaction: arsenate [extracellular region] => arsenate [cytosol]
Enzyme or catalyst: PHT1;1 (PHT1-1) [plasma membrane], arsenate ion transmembrane transporter activity
Leads to: step 4

Step 3: Arsenate import by PT4
Reaction: arsenate [extracellular region] => arsenate [cytosol]
Enzyme or catalyst: PHT1;4 (PHT1-4) [plasma membrane], arsenate ion transmembrane transporter activity
Leads to: step 4

Step 4: Conversion of As(V) to As(III)
Reaction: arsenate + GSH => GSSG + arsenite(3-)
Compartment: cytosol
Enzyme or catalyst: As(V) reductase, arsenate reductase (glutaredoxin) activity (EC 1.20.4.1)
Where:
  GSH = glutathionate(1-)
  GSSG = glutathione disulfide(2-)
  As(V) reductase = any of HAC1;1 (Os02g0102300), HAC1;2 (Os04g0249600), HAC4 (Os02g0157600)
Leads to: step 5, step 8

Step 5: Arsenite export Lsi2
Reaction: arsenite(3-) [cytosol] => arsenite(3-) [extracellular region]
Enzyme or catalyst: Lsi2 [plasma membrane], arsenite transmembrane transporter activity
Leads to: step 6, step 7

Step 6: Arsenite import by aquaporins
Reaction: arsenite(3-) [extracellular region] => arsenite(3-) [cytosol]
Enzyme or catalyst: Aquaporins [plasma membrane], arsenite transmembrane transporter activity
Where:
  Aquaporins = any of NIP1;1 (NIP1-1), NIP2;2 (NIP2-2), NIP3;1 (NIP3-1), NIP3;2 (NIP3-2), NIP3;3 (NIP3-3), PIP2;4 (PIP2-4), PIP2;6 (PIP2-6), PIP2;7 (PIP2-7)
Leads to: step 5, step 8

Step 7: Arsenite import by NRAMP1
Reaction: arsenite(3-) [extracellular region] => arsenite(3-) [cytosol]
Enzyme or catalyst: NRAMP1 [plasma membrane], arsenite transmembrane transporter activity
Leads to: step 5, step 8

Step 8: Formation of As(III)-PC complex
Reaction: arsenite(3-) + GSH => As(III)-PC
Compartment: cytosol
Where:
  As(III)-PC = complex of GSH, arsenite(3-)
Leads to: step 9

Step 9: Sequesteration of As(III)
Reaction: As(III)-PC [cytosol] => As(III)-PC [plant-type vacuole]
Enzyme or catalyst: ABCC1 (Os04g0620000) [plant-type vacuole membrane], ATPase-coupled arsenite transmembrane transporter activity (EC 7.3.2.7)

Step 10: DMAA import
Reaction: DMAA [extracellular region] => DMAA [cytosol]
Enzyme or catalyst: Lsi1 (NIP2-1) [plasma membrane], obsolete inorganic molecular entity transmembrane transporter activity
Where:
  DMAA = dimethylarsinic acid

Step 11: MMAA import
Reaction: MMAA [extracellular region] => MMAA [cytosol]
Enzyme or catalyst: Lsi1 (NIP2-1) [plasma membrane], obsolete inorganic molecular entity transmembrane transporter activity
Where:
  MMAA = methylarsonic acid

Members (18): LSI2, NIP1-1, NIP2-1, NIP2-2, NIP3-1, NIP3-2, NIP3-3, NRAMP1, Os02g0102300, Os02g0157600, Os04g0249600, Os04g0620000, PHT1-1, PHT1-4, PHT1-8, PIP2-4, PIP2-6, PIP2-7

These steps make up the pathway: Arsenic uptake and detoxification
Plant Reactome R-OSA-9618218; GO: arsenate ion transmembrane transport (GO:1901684)

Parent pathway: Response to heavy metals

Inorganic As in soil is classified based on the redox status of the soil: arsenite [As(III)] and arsenate [As(V)] (Abedin et al., 2002). As(III) is the predominant form in anaerobic paddy soil and As(V) in soil under aerobic conditions. Bioavailability of arsenic to rice roots follows the order AsIII> MMA >AsV > DMA, but the rate of organic species uptake is much lower than that of inorganic arsenic (Abedin et al., 2002). The toxicity of arsenic species is in the following order AsIII > AsV > MMA > DMA (Baig et al., 2010). In Rhizosphere, release of oxygen by rice roots, formation of iron plaque, and microbial oxidation contribute in oxidation of AsIII (arsenite) to AsV (arsenate) in soils (Liu et al., 2006; Jia et al., 2014). AsV is taken up by roots phosphate transporters, including OsPht1;8 (OsPT8) and OsPht1;1(OsPT1) in rice (Wu et al., 2011; Wang et al., 2016). Following uptake, AsV can be rapidly reduced to arsenite (AsIII) in plant cells by HAC1 (High Arsenic Content 1) arsenate reductases (Shi et al., 2016). AsIII enters plants via aquaporin channels, mainly the nodulin 26-like intrinsic proteins (NIPs, a subfamily of the aquaporin family) (Ma et al., 2008; Kamiya et al., 2009; Mitani-Ueno et al., 2011; Xu et al., 2015). In rice, the silicon influx transporter Lsi1 (Low silicon rice 1; OsNIP2;1) is responsible for AsIII uptake while Si efflux transporter Lsi2 (Low silicon rice 2) mediates AsIII efflux (Ma et al., 2006, 2007, 2008). Both Lsi1 and Lsi2 localize at the plasma membrane of exodermal and endodermal cells of the roots, but with different polar localization (Chen et al., 2017). Some plasma membrane intrinsic proteins (PIPs, another subfamily of the aquaporin family), including OsPIP2;4, OsPIP2;6 and OsPIP2;7, and rice NRAMP (Natural Resistance-Associated Macrophage Protein) transporter, OsNRAMP1 are also involved in AsIII transport (Mosa et al., 2012; Tiwari et al., 2014; Chen et al., 2017). Lsi1 uptakes both inorganic As (III) and organic As species (MMA and DMA) from the rhizosphere in pH dependent manner (Li et al., 2009). Lsi2 mediates the efflux of As (III) to the xylem. The OsNRAMP1 may also facilitate the xylem loading of As(III) (Tiwari et al., 2014). DMA translocates from root to rice grain more efficiently (~10-fold greater) than inorganic As species (Carey et al., 2010). As a step of As detoxification, formation of AsIII-PC complexes and OsABCC1 mediated sequestration of AsIII-PC in vacuoles limits the translocation of AsIII from root to shoot thus reducing As accumulation in rice grains.
References, PMID: 25331872, 28298917, 23700971, 16033806, 22350764, 27702843, 28407265, 19542298, 27683727, 18626020, 19880610, 29908507, 11891266, 20207480, 23469919, 21715673, 19207683, 21586431, 16572174, 29312424